a trehalose monomycolate (cpd44071) in ModelSEED biochemistry

Synonyms: TMM

MetaCyc a-trehalose-monomycolate

Formed in:
- H+ [outside] + a trehalose monomycolate [inside] <=> H+ [inside] + a trehalose monomycolate [outside] (rxn59310)